MNXR165431: N-acylsphingosine galactosyltransferase

Reaction: UDP + a 1-(beta-D-galactosyl)-2-(2-hydroxyacyl)sphing-4-enine = UDP-alpha-D-galactose + a N-(2-hydroxyacyl)sphing-4-enine
Not balanced or not checked.
Compounds:
- UDP (MNXM1102128; chebi:58223), C9H11N2O12P2, charge -3, SMILES O=C1C=CN([C@@H]2O[C@H](COP(=O)([O-])OP(=O)([O-])[O-])[C@@H](O)[C@H]2O)C(=O)N1
- a 1-(beta-D-galactosyl)-2-(2-hydroxyacyl)sphing-4-enine (MNXM730722; chebi:16994), C26H48NO9*, charge 0, SMILES [*]C(O)C(=O)N[C@@H](CO[C@@H]1O[C@H](CO)[C@H](O)[C@H](O)[C@H]1O)[C@H](O)/C=C/CCCCCCCCCCCCC
- UDP-alpha-D-galactose (MNXM1104754; chebi:66914), C15H22N2O17P2, charge -2, SMILES O=C1C=CN([C@@H]2O[C@H](COP(=O)([O-])OP(=O)([O-])O[C@H]3O[C@H](CO)[C@H](O)[C@H](O)[C@H]3O)[C@@H](O)[C@H]2O)C(=O)N1
- a N-(2-hydroxyacyl)sphing-4-enine (MNXM729915; chebi:16456), C20H38NO4*, charge 0, SMILES [*]C(O)C(=O)N[C@@H](CO)[C@H](O)/C=C/CCCCCCCCCCCCC
EC numbers: 2.4.1.47 (N-acylsphingosine galactosyltransferase)

The same reaction in each source database:
- Rhea 10856: a N-(2-hydroxyacyl)sphing-4-enine + UDP-alpha-D-galactose = a 1-(beta-D-galactosyl)-2-(2-hydroxyacyl)sphing-4-enine + UDP + H(+)
- Rhea 44896: a N-(2-hydroxyacyl)sphing-4-enine + UDP-alpha-D-galactose = N-(2-hydroxyacyl)-beta-D-galactosyl-sphing-4-enine + UDP + H(+)
